EC 3.4.11.18: methionyl aminopeptidase (BRENDA) (part 11 of 13)
Reaction: release of N-terminal amino acids, preferentially methionine, from peptides and arylamides

Protein in Mus musculus: Metap2 (O08663) [Kass 2007, Wang 2007, Yeh 2006, Wang 2008a]; studied in [Bainbridge 2007, Hannig 2006, Priest 2009, Warder 2008]
Natural substrates and products in Mus musculus: Met-peptide + H2O -> Met + peptide [Kass 2007, Wang 2007]
Substrates and products in Mus musculus: GAPDH + H2O -> ? (MetAP2-specific substrate) [Wang 2008a]; L-Met-Gly-L-Trp-L-Met-L-Asp + H2O -> L-Met + Gly-L-Trp-L-Met-L-Asp [Priest 2009]; cyclophillin A + H2O -> ? (MetAP2-specific substrate) [Warder 2008]; eukaryotic elongation factor-2 + H2O -> ? (MetAP2-specific substrate) [Warder 2008]; glyceraldehye 3-phosphate dehydrogenase + H2O -> ? (MetAP2-specific substrate) [Warder 2008]; L-Met-L-Pro-p-nitroanilide + H2O -> L-Met + L-Pro-p-nitroanilide [Warder 2008]; SH3 binding glutamic acid rich-like protein + H2O -> ? (MetAP2-specific substrate) [Warder 2008]; thioredoxin-1 + H2O -> ? (MetAP2-specific substrate) [Warder 2008]
Inhibitors (-) in Mus musculus: fumagillin (irreversible inhibition) [Kass 2007]; fumagillin (10 nM) [Bainbridge 2007]; PPI-2458 (1-10 nM, selective non-reversible inhibition of MetAP-2) [Bainbridge 2007]; 2-(2-aminoethoxy)-3-ethyl-6-[[(2-propylphenyl)sulfonyl]amino]benzoic acid [Wang 2007]; 2-(2-aminoethoxy)-3-ethyl-6-[[(4-fluorophenyl)sulfonyl]amino]benzoic acid [Wang 2007]; 2-(2-aminoethoxy)-6-[([2-[3-(diethylamino)propyl]-4-fluorophenyl]sulfonyl)amino]-3-ethylbenzoic acid [Wang 2007]; 2-(carboxymethoxy)-3-ethyl-6-[[(4-fluorophenyl)sulfonyl]amino]benzoic acid [Wang 2007]; 2-butyl-6-[[(4-fluorophenyl)sulfonyl]amino]-3-methylbenzoic acid [Wang 2007]; 2-chloro-3-ethyl-6-[[(4-fluorophenyl)sulfonyl]amino]benzoic acid [Wang 2007]; 2-ethenyl-6-[[(4-fluorophenyl)sulfonyl]amino]-3-methylbenzoic acid [Wang 2007]; 2-ethoxy-3-ethyl-6-[[(4-fluorophenyl)sulfonyl]amino]benzoic acid [Wang 2007]; 2-ethyl-6-[[(4-fluorophenyl)sulfonyl]amino]-3-methoxybenzoic acid [Wang 2007]; 2-ethyl-6-[[(4-fluorophenyl)sulfonyl]amino]-3-methylbenzoic acid [Wang 2007]; 2-[(phenylsulfonyl)amino]-5,6,7,8-tetrahydronaphthalene-1-carboxylic acid (potent inhibitor but lacks cellular activity and is highly protein bound) [Wang 2007]; 3-ethyl-2-methoxy-6-[[(2-[[2-(1-methylpyrrolidin-2-yl)ethyl]amino]phenyl)sulfonyl]amino]benzoic acid [Wang 2007]; 3-ethyl-2-methoxy-6-[[(2-[[3-(2-methylpiperidin-1-yl)propyl]amino]phenyl)sulfonyl]amino]benzoic acid [Wang 2007]; 3-ethyl-2-methyl-6-[(pyridin-2-ylsulfonyl)amino]benzoic acid [Wang 2007]; 5-ethyl-2-[[(4-fluorophenyl)sulfonyl]amino]benzoic acid [Wang 2007]; 6-[([2-[(1E)-3-(diethylamino)prop-1-en-1-yl]-4-fluorophenyl]sulfonyl)amino]-3-ethyl-2-methoxybenzoic acid [Wang 2007]; 6-[[(2-bromo-4-fluorophenyl)sulfonyl]amino]-2-(1H-imidazol-4-yl)-3-methoxybenzoic acid [Wang 2007]; 6-[[(2-bromo-4-fluorophenyl)sulfonyl]amino]-2-furan-2-yl-3-methoxybenzoic acid [Wang 2007]; 6-[[(2-bromo-4-fluorophenyl)sulfonyl]amino]-2-furan-3-yl-3-methoxybenzoic acid [Wang 2007]; 6-[[(2-[(1E)-3-(diethylamino)prop-1-en-1-yl]-4-fluorophenyl]sulfonyl)amino]-3-furan-3-yl-2-methoxybenzoic acid [Wang 2007]; 6-[[(2-[[3-(dimethylamino)propyl]amino]-4-fluorophenyl)sulfonyl]amino]-3-furan-3-yl-2-methoxybenzoic acid [Wang 2007]; 6-[[(2-[[4-(dimethylamino)butyl]amino]phenyl)sulfonyl]amino]-3-ethyl-2-methoxybenzoic acid [Wang 2007]; 6-[[(4-fluorophenyl)sulfonyl]amino]-2,3-dimethylbenzoic acid [Wang 2007]; 6-[[(4-fluorophenyl)sulfonyl]amino]-2-(1-hydroxyethyl)-3-methylbenzoic acid [Wang 2007]; 6-[[(4-fluorophenyl)sulfonyl]amino]-2-(hydroxymethyl)-3-methylbenzoic acid [Wang 2007]
Inhibitors (-) in Mus musculus: 6-[[(4-fluorophenyl)sulfonyl]amino]-2-furan-3-yl-3-methoxybenzoic acid [Wang 2007]; 6-[[(4-fluorophenyl)sulfonyl]amino]-2-methoxy-3-(1H-pyrazol-4-yl)benzoic acid [Wang 2007]; 6-[[(4-fluorophenyl)sulfonyl]amino]-3-methyl-2-propylbenzoic acid [Wang 2007]; PPI-2458 (potent inhibitor, 80% inhibition at 100 mg/kg) [Hannig 2006]; fumagillin [Yeh 2006]; TNP-470 [Yeh 2006, Wang 2008a]; A-357300 [Wang 2008a]; A-800141 [Wang 2008a]; [(1R)-1-carbamoyl-2-methyl-propyl]-carbamic acid-(3R,4S,5S,6R)-5-methoxy-4-[(2R,3R)-2-methyl-3-(3-methylbut-2-enyl)oxiranyl]-1-oxaspiro(2,5)oct-6-yl ester (PPI-2458, potent inhibitor) [Priest 2009]; A-357300 (potent MetAP2 inhibitor) [Warder 2008]; A-800141 (potent MetAP2 inhibitor) [Warder 2008]; fumagillin (potent MetAP2 inhibitor) [Warder 2008]; TNP-470 (potent MetAP2 inhibitor) [Warder 2008]
IC50 in Mus musculus: 0.000008 mM for 6-[[(4-fluorophenyl)sulfonyl]amino]-2-furan-3-yl-3-methoxybenzoic acid [Wang 2007]; 0.000009 mM for 2-[(phenylsulfonyl)amino]-5,6,7,8-tetrahydronaphthalene-1-carboxylic acid [Wang 2007]; 0.00001 mM for 6-[[(2-[[4-(dimethylamino)butyl]amino]phenyl)sulfonyl]amino]-3-ethyl-2-methoxybenzoic acid [Wang 2007]; 0.000011 mM for 2-ethyl-6-[[(4-fluorophenyl)sulfonyl]amino]-3-methoxybenzoic acid [Wang 2007]; 0.000015 mM for 2-chloro-3-ethyl-6-[[(4-fluorophenyl)sulfonyl]amino]benzoic acid [Wang 2007]; 0.000015 mM for 3-ethyl-2-methoxy-6-[[(2-[[2-(1-methylpyrrolidin-2-yl)ethyl]amino]phenyl)sulfonyl]amino]benzoic acid [Wang 2007]; 0.000015 mM for 6-[[(2-[(1E)-3-(diethylamino)prop-1-en-1-yl]-4-fluorophenyl]sulfonyl)amino]-3-furan-3-yl-2-methoxybenzoic acid [Wang 2007]; 0.000016 mM for 2-ethyl-6-[[(4-fluorophenyl)sulfonyl]amino]-3-methylbenzoic acid [Wang 2007]; 0.000016 mM for 2-(2-aminoethoxy)-3-ethyl-6-[[(2-propylphenyl)sulfonyl]amino]benzoic acid [Wang 2007]; 0.000017 mM for 6-[[(2-[[3-(dimethylamino)propyl]amino]-4-fluorophenyl)sulfonyl]amino]-3-furan-3-yl-2-methoxybenzoic acid [Wang 2007]; 0.000018 mM for 3-ethyl-2-methoxy-6-[[(2-[[3-(2-methylpiperidin-1-yl)propyl]amino]phenyl)sulfonyl]amino]benzoic acid [Wang 2007]; 0.00002 mM for 6-[[(2-bromo-4-fluorophenyl)sulfonyl]amino]-2-furan-3-yl-3-methoxybenzoic acid [Wang 2007]; 0.000024 mM for 2-(2-aminoethoxy)-6-[([2-[3-(diethylamino)propyl]-4-fluorophenyl]sulfonyl)amino]-3-ethylbenzoic acid [Wang 2007]; 0.000026 mM for 6-[([2-[(1E)-3-(diethylamino)prop-1-en-1-yl]-4-fluorophenyl]sulfonyl)amino]-3-ethyl-2-methoxybenzoic acid [Wang 2007]; 0.000038 mM for 2-ethoxy-3-ethyl-6-[[(4-fluorophenyl)sulfonyl]amino]benzoic acid [Wang 2007]; 0.000046 mM for 2-(2-aminoethoxy)-3-ethyl-6-[[(4-fluorophenyl)sulfonyl]amino]benzoic acid [Wang 2007]; 0.000055 mM for 5-ethyl-2-[[(4-fluorophenyl)sulfonyl]amino]benzoic acid [Wang 2007]; 0.00006 mM for 2-ethenyl-6-[[(4-fluorophenyl)sulfonyl]amino]-3-methylbenzoic acid [Wang 2007]; 0.000067 mM for 3-ethyl-2-methyl-6-[(pyridin-2-ylsulfonyl)amino]benzoic acid [Wang 2007]; 0.000078 mM for 6-[[(4-fluorophenyl)sulfonyl]amino]-2,3-dimethylbenzoic acid [Wang 2007]; 0.00015 mM for 6-[[(4-fluorophenyl)sulfonyl]amino]-3-methyl-2-propylbenzoic acid [Wang 2007]; 0.00028 mM for 6-[[(4-fluorophenyl)sulfonyl]amino]-2-methoxy-3-(1H-pyrazol-4-yl)benzoic acid [Wang 2007]; 0.001 mM for 6-[[(2-bromo-4-fluorophenyl)sulfonyl]amino]-2-furan-2-yl-3-methoxybenzoic acid [Wang 2007]; 0.0013 mM for 2-butyl-6-[[(4-fluorophenyl)sulfonyl]amino]-3-methylbenzoic acid [Wang 2007]
IC50 in Mus musculus: 0.0025 mM for 6-[[(4-fluorophenyl)sulfonyl]amino]-2-(1-hydroxyethyl)-3-methylbenzoic acid [Wang 2007]; 0.0058 mM for 2-(carboxymethoxy)-3-ethyl-6-[[(4-fluorophenyl)sulfonyl]amino]benzoic acid [Wang 2007]; 0.008 mM for 6-[[(4-fluorophenyl)sulfonyl]amino]-2-(hydroxymethyl)-3-methylbenzoic acid [Wang 2007]; 0.036 mM for 6-[[(2-bromo-4-fluorophenyl)sulfonyl]amino]-2-(1H-imidazol-4-yl)-3-methoxybenzoic acid [Wang 2007]; 0.000008 mM for A-800141 (MetAP2) [Wang 2008a]; 0.000012 mM for TNP-470 (MetAP2) [Wang 2008a]; 0.00012 mM for A-357300 (MetAP2) [Wang 2008a]
Source tissue in Mus musculus: lung [Kass 2007]; B16-F10 cell [Hannig 2006]; embryo [Yeh 2006]; MetAP-2 is not detected in spleen [Priest 2009]; erythroleukemia cell [Warder 2008]; MEL cell [Warder 2008]
Purification in Mus musculus: Mono Q column chromatography and Q-Sepharose column chromatography [Warder 2008]
Names used in Mus musculus: MetAP2 [Kass 2007, Wang 2007, Wang 2008a, Warder 2008]; methionine aminopeptidase-2 [Kass 2007, Bainbridge 2007, Wang 2007, Hannig 2006, Priest 2009, Warder 2008]; MetAP-2 [Bainbridge 2007, Hannig 2006, Yeh 2006, Priest 2009]; methionine aminopeptidase 2 [Yeh 2006]; methionine aminopetidase-2 [Wang 2008a]

Protein in Acinetobacter baumannii: A0A1E3MBK2 [Yuan 2011]
Substrates and products in Acinetobacter baumannii: Met-4-methylcoumaryl-7-amide + H2O -> Met + 7-amino-4-methylcoumarin [Yuan 2011]
Metals and ions in Acinetobacter baumannii: Fe2+ (activator after removal of divalent metal ions with Chelex-100) [Yuan 2011]; Fe2+ (activator after removal of divalent metal ions with EDTA) [Yuan 2011]; Ni2+ (activator after removal of divalent metal ions with Chelex-100) [Yuan 2011]; Ni2+ (activator after removal of divalent metal ions with EDTA, less efficient than Fe2+) [Yuan 2011]
Inhibitors (-) in Acinetobacter baumannii: 4-(2-methyl-1,3-thiazol-4-yl)benzene-1,2-diol [Yuan 2011]; 4-(3-methylthiophen-2-yl)benzene-1,2-diol [Yuan 2011]; 5-(2,5-dichlorophenyl)furan-2-carboxylic acid [Yuan 2011]; 5-(2-chlorophenyl)furan-2-carboxylic acid [Yuan 2011]; 5-[(2,4-dichlorobenzyl)sulfanyl]-4H-1,2,4-triazol-3-amine [Yuan 2011]; 5-[(4-fluorobenzyl)sulfanyl]-4H-1,2,4-triazol-3-amine [Yuan 2011]; 5-[(4-methylbenzyl)sulfanyl]-4H-1,2,4-triazol-3-amine [Yuan 2011]
IC50 in Acinetobacter baumannii: 0.00038 mM for 5-[(2,4-dichlorobenzyl)sulfanyl]-4H-1,2,4-triazol-3-amine (after removal of divalent metal ions activated with 0.02 mM Co2+, pH not specified in the publication, temperature not specified in the publication) [Yuan 2011]; 0.0004 mM for 5-[(2,4-dichlorobenzyl)sulfanyl]-4H-1,2,4-triazol-3-amine (after removal of divalent metal ions activated with 0.02 mM Ni2+, pH not specified in the publication, temperature not specified in the publication) [Yuan 2011]; 0.00051 mM for 4-(3-methylthiophen-2-yl)benzene-1,2-diol (after removal of divalent metal ions activated with 0.0025 mM Fe2+, pH not specified in the publication, temperature not specified in the publication) [Yuan 2011]; 0.00064 mM for 5-[(4-fluorobenzyl)sulfanyl]-4H-1,2,4-triazol-3-amine (after removal of divalent metal ions activated with 0.02 mM Co2+, pH not specified in the publication, temperature not specified in the publication) [Yuan 2011]; 0.00065 mM for 4-(3-methylthiophen-2-yl)benzene-1,2-diol (after removal of divalent metal ions activated with 0.0025 mM Fe2+, pH not specified in the publication, temperature not specified in the publication) [Yuan 2011]; 0.00078 mM for 5-[(2,4-dichlorobenzyl)sulfanyl]-4H-1,2,4-triazol-3-amine (after removal of divalent metal ions activated with 0.02 mM Co2+, pH not specified in the publication, temperature not specified in the publication) [Yuan 2011]; 0.00088 mM for 5-[(4-fluorobenzyl)sulfanyl]-4H-1,2,4-triazol-3-amine (after removal of divalent metal ions activated with 0.02 mM Co2+, pH not specified in the publication, temperature not specified in the publication) [Yuan 2011]; 0.00092 mM for 5-(2-chlorophenyl)furan-2-carboxylic acid (after removal of divalent metal ions activated with 0.02 mM Mn2+, pH not specified in the publication, temperature not specified in the publication) [Yuan 2011]; 0.00095 mM for 4-(2-methyl-1,3-thiazol-4-yl)benzene-1,2-diol (after removal of divalent metal ions activated with 0.0025 mM Fe2+, pH not specified in the publication, temperature not specified in the publication) [Yuan 2011]; 0.0021 mM for 5-[(4-methylbenzyl)sulfanyl]-4H-1,2,4-triazol-3-amine (after removal of divalent metal ions activated with 0.02 mM Co2+, pH not specified in the publication, temperature not specified in the publication) [Yuan 2011]; 0.0022 mM for 5-[(4-fluorobenzyl)sulfanyl]-4H-1,2,4-triazol-3-amine (after removal of divalent metal ions activated with 0.02 mM Ni2+, pH not specified in the publication, temperature not specified in the publication) [Yuan 2011]
IC50 in Acinetobacter baumannii: 0.0038 mM for 5-[(4-methylbenzyl)sulfanyl]-4H-1,2,4-triazol-3-amine (after removal of divalent metal ions activated with 0.02 mM Co2+, pH not specified in the publication, temperature not specified in the publication) [Yuan 2011]; 0.0044 mM for 5-[(4-methylbenzyl)sulfanyl]-4H-1,2,4-triazol-3-amine (after removal of divalent metal ions activated with 0.02 mM Ni2+, pH not specified in the publication, temperature not specified in the publication) [Yuan 2011]; 0.0049 mM for 5-[(2,4-dichlorobenzyl)sulfanyl]-4H-1,2,4-triazol-3-amine (after removal of divalent metal ions activated with 0.005 mM Ni2+, pH not specified in the publication, temperature not specified in the publication) [Yuan 2011]; 0.0061 mM for 5-(2,5-dichlorophenyl)furan-2-carboxylic acid (after removal of divalent metal ions activated with 0.02 mM Mn2+, pH not specified in the publication, temperature not specified in the publication) [Yuan 2011]; 0.0071 mM for 5-(2,5-dichlorophenyl)furan-2-carboxylic acid (after removal of divalent metal ions activated with 0.02 mM Mn2+, pH not specified in the publication, temperature not specified in the publication) [Yuan 2011]; 0.013 mM for 5-(2-chlorophenyl)furan-2-carboxylic acid (after removal of divalent metal ions activated with 0.02 mM Mn2+, pH not specified in the publication, temperature not specified in the publication) [Yuan 2011]; 0.014 mM for 5-[(2,4-dichlorobenzyl)sulfanyl]-4H-1,2,4-triazol-3-amine (after removal of divalent metal ions activated with 0.02 mM Mn2+, pH not specified in the publication, temperature not specified in the publication) [Yuan 2011]; 0.021 mM for 4-(3-methylthiophen-2-yl)benzene-1,2-diol (after removal of divalent metal ions activated with 0.02 mM Co2+, pH not specified in the publication, temperature not specified in the publication) [Yuan 2011]; 0.022 mM for 4-(3-methylthiophen-2-yl)benzene-1,2-diol (after removal of divalent metal ions activated with 0.02 mM Mn2+, pH not specified in the publication, temperature not specified in the publication) [Yuan 2011]; 0.023 mM for 5-[(4-fluorobenzyl)sulfanyl]-4H-1,2,4-triazol-3-amine (after removal of divalent metal ions activated with 0.005 mM Ni2+, pH not specified in the publication, temperature not specified in the publication) [Yuan 2011]; 0.024 mM for 4-(2-methyl-1,3-thiazol-4-yl)benzene-1,2-diol (after removal of divalent metal ions activated with 0.02 mM Co2+, pH not specified in the publication, temperature not specified in the publication) [Yuan 2011]
IC50 in Acinetobacter baumannii: 0.027 mM for 4-(3-methylthiophen-2-yl)benzene-1,2-diol (after removal of divalent metal ions activated with 0.005 mM Ni2+, pH not specified in the publication, temperature not specified in the publication) [Yuan 2011]; 0.03 mM for 4-(3-methylthiophen-2-yl)benzene-1,2-diol (after removal of divalent metal ions activated with 0.02 mM Mn2+, pH not specified in the publication, temperature not specified in the publication) [Yuan 2011]; 0.032 mM for 4-(2-methyl-1,3-thiazol-4-yl)benzene-1,2-diol (after removal of divalent metal ions activated with 0.0025 mM Fe2+, pH not specified in the publication, temperature not specified in the publication) [Yuan 2011]; 0.033 mM for 4-(3-methylthiophen-2-yl)benzene-1,2-diol (after removal of divalent metal ions activated with 0.02 mM Co2+, pH not specified in the publication, temperature not specified in the publication) [Yuan 2011]; 0.034 mM for 4-(2-methyl-1,3-thiazol-4-yl)benzene-1,2-diol (after removal of divalent metal ions activated with 0.02 mM Mn2+, pH not specified in the publication, temperature not specified in the publication) [Yuan 2011]; 0.034 mM for 5-[(4-fluorobenzyl)sulfanyl]-4H-1,2,4-triazol-3-amine (after removal of divalent metal ions activated with 0.02 mM Mn2+, pH not specified in the publication, temperature not specified in the publication) [Yuan 2011]; 0.039 mM for 4-(2-methyl-1,3-thiazol-4-yl)benzene-1,2-diol (after removal of divalent metal ions activated with 0.02 mM Co2+, pH not specified in the publication, temperature not specified in the publication) [Yuan 2011]; 0.044 mM for 5-[(4-methylbenzyl)sulfanyl]-4H-1,2,4-triazol-3-amine (after removal of divalent metal ions activated with 0.005 mM Ni2+, pH not specified in the publication, temperature not specified in the publication) [Yuan 2011]; 0.055 mM for 4-(3-methylthiophen-2-yl)benzene-1,2-diol (after removal of divalent metal ions activated with 0.02 mM Ni2+, pH not specified in the publication, temperature not specified in the publication) [Yuan 2011]; 0.056 mM for 4-(2-methyl-1,3-thiazol-4-yl)benzene-1,2-diol (after removal of divalent metal ions activated with 0.02 mM Ni2+, pH not specified in the publication, temperature not specified in the publication) [Yuan 2011]; 0.064 mM for 5-[(2,4-dichlorobenzyl)sulfanyl]-4H-1,2,4-triazol-3-amine (after removal of divalent metal ions activated with 0.02 mM Mn2+, pH not specified in the publication, temperature not specified in the publication) [Yuan 2011]; 0.072 mM for 4-(2-methyl-1,3-thiazol-4-yl)benzene-1,2-diol (after removal of divalent metal ions activated with 0.005 mM Ni2+, pH not specified in the publication, temperature not specified in the publication) [Yuan 2011]
IC50 in Acinetobacter baumannii: 0.079 mM for 4-(2-methyl-1,3-thiazol-4-yl)benzene-1,2-diol (after removal of divalent metal ions activated with 0.02 mM Mn2+, pH not specified in the publication, temperature not specified in the publication) [Yuan 2011]; 0.094 mM for 5-[(2,4-dichlorobenzyl)sulfanyl]-4H-1,2,4-triazol-3-amine (after removal of divalent metal ions activated with 0.0025 mM Fe2+, pH not specified in the publication, temperature not specified in the publication) [Yuan 2011]; 0.103 mM for 5-[(4-methylbenzyl)sulfanyl]-4H-1,2,4-triazol-3-amine (after removal of divalent metal ions activated with 0.02 mM Mn2+, pH not specified in the publication, temperature not specified in the publication) [Yuan 2011]; 0.128 mM for 5-[(2,4-dichlorobenzyl)sulfanyl]-4H-1,2,4-triazol-3-amine (after removal of divalent metal ions activated with 0.0025 mM Fe2+, pH not specified in the publication, temperature not specified in the publication) [Yuan 2011]; 0.145 mM for 5-[(4-methylbenzyl)sulfanyl]-4H-1,2,4-triazol-3-amine (after removal of divalent metal ions activated with 0.02 mM Mn2+, pH not specified in the publication, temperature not specified in the publication) [Yuan 2011]; 0.186 mM for 5-(2-chlorophenyl)furan-2-carboxylic acid (after removal of divalent metal ions activated with 0.02 mM Ni2+, pH not specified in the publication, temperature not specified in the publication) [Yuan 2011]; 0.188 mM for 5-(2-chlorophenyl)furan-2-carboxylic acid (after removal of divalent metal ions activated with 0.005 mM Ni2+, pH not specified in the publication, temperature not specified in the publication) [Yuan 2011]; 0.251 mM for 5-(2,5-dichlorophenyl)furan-2-carboxylic acid (after removal of divalent metal ions activated with 0.005 mM Ni2+, pH not specified in the publication, temperature not specified in the publication) [Yuan 2011]; 0.286 mM for 5-(2,5-dichlorophenyl)furan-2-carboxylic acid (after removal of divalent metal ions activated with 0.02 mM Ni2+, pH not specified in the publication, temperature not specified in the publication) [Yuan 2011]; 0.288 mM for 5-(2-chlorophenyl)furan-2-carboxylic acid (after removal of divalent metal ions activated with 0.0025 mM Fe2+, pH not specified in the publication, temperature not specified in the publication) [Yuan 2011]; 0.303 mM for 5-[(4-fluorobenzyl)sulfanyl]-4H-1,2,4-triazol-3-amine (after removal of divalent metal ions activated with 0.02 mM Mn2+, pH not specified in the publication, temperature not specified in the publication) [Yuan 2011]
IC50 in Acinetobacter baumannii: 0.355 mM for 5-(2,5-dichlorophenyl)furan-2-carboxylic acid (after removal of divalent metal ions activated with 0.0025 mM Fe2+, pH not specified in the publication, temperature not specified in the publication) [Yuan 2011]; 0.358 mM for 5-(2-chlorophenyl)furan-2-carboxylic acid (after removal of divalent metal ions activated with 0.0025 mM Fe2+, pH not specified in the publication, temperature not specified in the publication) [Yuan 2011]; 0.381 mM for 5-(2-chlorophenyl)furan-2-carboxylic acid (after removal of divalent metal ions activated with 0.02 mM Co2+, pH not specified in the publication, temperature not specified in the publication) [Yuan 2011]; 0.394 mM for 5-(2-chlorophenyl)furan-2-carboxylic acid (after removal of divalent metal ions activated with 0.02 mM Co2+, pH not specified in the publication, temperature not specified in the publication) [Yuan 2011]; 0.494 mM for 5-(2,5-dichlorophenyl)furan-2-carboxylic acid (after removal of divalent metal ions activated with 0.02 mM Co2+, pH not specified in the publication, temperature not specified in the publication) [Yuan 2011]
KM in Acinetobacter baumannii: 0.111 mM for Met-4-methylcoumaryl-7-amide (after removal of divalent metal ions activated with 0.005 mM Ni2+, pH not specified in the publication, temperature not specified in the publication) [Yuan 2011]; 0.115 mM for Met-4-methylcoumaryl-7-amide (after removal of divalent metal ions activated with 0.020 mM Mn2+, pH not specified in the publication, temperature not specified in the publication) [Yuan 2011]; 0.13 mM for Met-4-methylcoumaryl-7-amide (after removal of divalent metal ions activated with 0.020 mM Co2+, pH not specified in the publication, temperature not specified in the publication) [Yuan 2011]; 0.144 mM for Met-4-methylcoumaryl-7-amide (after removal of divalent metal ions activated with 0.020 mM Ni2+, pH not specified in the publication, temperature not specified in the publication) [Yuan 2011]; 0.154 mM for Met-4-methylcoumaryl-7-amide (after removal of divalent metal ions activated with 0.020 mM Mn2+, pH not specified in the publication, temperature not specified in the publication) [Yuan 2011]; 0.155 mM for Met-4-methylcoumaryl-7-amide (after removal of divalent metal ions activated with 0.0025 mM Fe2+, pH not specified in the publication, temperature not specified in the publication) [Yuan 2011]; 0.161 mM for Met-4-methylcoumaryl-7-amide (after removal of divalent metal ions activated with 0.0025 mM Fe2+, pH not specified in the publication, temperature not specified in the publication) [Yuan 2011]; 0.168 mM for Met-4-methylcoumaryl-7-amide (after removal of divalent metal ions activated with 0.020 mM Co2+, pH not specified in the publication, temperature not specified in the publication) [Yuan 2011]
kcat in Acinetobacter baumannii: 0.0000508 s-1 for Met-4-methylcoumaryl-7-amide (after removal of divalent metal ions activated with 0.020 mM Mn2+, pH not specified in the publication, temperature not specified in the publication) [Yuan 2011]; 0.000055 s-1 for Met-4-methylcoumaryl-7-amide (after removal of divalent metal ions activated with 0.020 mM Mn2+, pH not specified in the publication, temperature not specified in the publication) [Yuan 2011]; 0.000137 s-1 for Met-4-methylcoumaryl-7-amide (after removal of divalent metal ions activated with 0.020 mM Co2+, pH not specified in the publication, temperature not specified in the publication) [Yuan 2011]; 0.000159 s-1 for Met-4-methylcoumaryl-7-amide (after removal of divalent metal ions activated with 0.020 mM Co2+, pH not specified in the publication, temperature not specified in the publication) [Yuan 2011]; 0.000263 s-1 for Met-4-methylcoumaryl-7-amide (after removal of divalent metal ions activated with 0.0025 mM Fe2+, pH not specified in the publication, temperature not specified in the publication) [Yuan 2011]; 0.000305 s-1 for Met-4-methylcoumaryl-7-amide (after removal of divalent metal ions activated with 0.005 mM Ni2+, pH not specified in the publication, temperature not specified in the publication) [Yuan 2011]; 0.000312 s-1 for Met-4-methylcoumaryl-7-amide (after removal of divalent metal ions activated with 0.020 mM Ni2+, pH not specified in the publication, temperature not specified in the publication) [Yuan 2011]; 0.000449 s-1 for Met-4-methylcoumaryl-7-amide (after removal of divalent metal ions activated with 0.0025 mM Fe2+, pH not specified in the publication, temperature not specified in the publication) [Yuan 2011]
kcat/KM in Acinetobacter baumannii: 0.00033 mM-1 s-1 for Met-4-methylcoumaryl-7-amide (after removal of divalent metal ions activated with 0.020 mM Mn2+, pH not specified in the publication, temperature not specified in the publication) [Yuan 2011]; 0.000479 mM-1 s-1 for Met-4-methylcoumaryl-7-amide (after removal of divalent metal ions activated with 0.020 mM Mn2+, pH not specified in the publication, temperature not specified in the publication) [Yuan 2011]; 0.000948 mM-1 s-1 for Met-4-methylcoumaryl-7-amide (after removal of divalent metal ions activated with 0.020 mM Co2+, pH not specified in the publication, temperature not specified in the publication) [Yuan 2011]; 0.00105 mM-1 s-1 for Met-4-methylcoumaryl-7-amide (after removal of divalent metal ions activated with 0.020 mM Co2+, pH not specified in the publication, temperature not specified in the publication) [Yuan 2011]; 0.0017 mM-1 s-1 for Met-4-methylcoumaryl-7-amide (after removal of divalent metal ions activated with 0.0025 mM Fe2+, pH not specified in the publication, temperature not specified in the publication) [Yuan 2011]; 0.00217 mM-1 s-1 for Met-4-methylcoumaryl-7-amide (after removal of divalent metal ions activated with 0.020 mM Ni2+, pH not specified in the publication, temperature not specified in the publication) [Yuan 2011]; 0.00275 mM-1 s-1 for Met-4-methylcoumaryl-7-amide (after removal of divalent metal ions activated with 0.005 mM Ni2+, pH not specified in the publication, temperature not specified in the publication) [Yuan 2011]; 0.00278 mM-1 s-1 for Met-4-methylcoumaryl-7-amide (after removal of divalent metal ions activated with 0.0025 mM Fe2+, pH not specified in the publication, temperature not specified in the publication) [Yuan 2011]
Cloning in Acinetobacter baumannii: His-tagged protein expressed in Escherichia coli BL21(DE3) [Yuan 2011]
Purification in Acinetobacter baumannii: immobilized metal ion affinity chromatography (Ni2+) [Yuan 2011]
Names used in Acinetobacter baumannii: methionine aminopeptidase AbMetAPx [Yuan 2011]; methionine aminopeptidase AbMetAPy [Yuan 2011]

Protein in Staphylococcus aureus: studied in [Oefner 2003, Altmeyer 2010, Rose 2015]; map (P0A080) (isoform I) [Douangamath 2004]
Substrates and products in Staphylococcus aureus: Met-Pro-4-nitroanilide + H2O -> Met + Pro-4-nitroanilide [Oefner 2003]
Metals and ions in Staphylococcus aureus: Co2+ (optimal concentration is 0.008 mM) [Oefner 2003]; Fe2+ (optimal concentration is 0.008 mM) [Oefner 2003]; Ni2+ (enzyme is active at concentrations below 0.002 mM, inhibition at higher concentrations) [Oefner 2003]; Zn2+ (optimal concentration) [Oefner 2003]
Inhibitors (-) in Staphylococcus aureus: MCB2379 (IC50: 599 nM in presence of Co2+, 1455 nM in presence of Zn2+) [Oefner 2003]; MCB2813 (IC50: 43.7 nM in presence of Co2+, 300 nM in presence of Zn2+) [Oefner 2003]; 2-amino-4-(methylthio)-1-(1,3-thiazol-2-yl)butan-1-one (50% inhibition at 0.019 mM, formation of uncleavable tetrahedral intermediate upon binding) [Douangamath 2004]; 2-amino-4-(methylthio)-1-pyridin-2-ylbutan-1-one (50% inhibition at 0.016 mM, formation of uncleavable tetrahedral intermediate upon binding) [Douangamath 2004]; 3-amino-1-(cyclopropylamino)heptan-2 -one (50% inhibition at 0.007 mM, formation of uncleavable tetrahedral intermediate upon binding) [Douangamath 2004]; 1-(1H-benzimidazol-2-yl)thiourea [Altmeyer 2010]; 2-(1,3-thiazol-4-yl)-1H-benzimidazol-5-amine [Altmeyer 2010]; 2-(1,3-thiazol-4-yl)-1H-imidazo[4,5-c]pyridine [Altmeyer 2010]; 2-(1H-benzimidazol-2-yl)pyridin-3-ol [Altmeyer 2010]; 2-(pyridin-2-yl)-1H-benzimidazol-5-amine [Altmeyer 2010]; 2-(pyridin-2-yl)-1H-benzimidazole [Altmeyer 2010]; 2-(pyridin-2-yl)-1H-benzimidazole-5-carbonitrile [Altmeyer 2010]; 2-(pyridin-2-yl)-1H-imidazo[4,5-b]pyrazine [Altmeyer 2010]; 2-(pyridin-2-yl)-1H-imidazo[4,5-b]pyridine [Altmeyer 2010]; 2-(pyridin-2-yl)-1H-imidazo[4,5-c]pyridine [Altmeyer 2010]; 5,6-dimethyl-2-(pyridin-2-yl)-1H-benzimidazole [Altmeyer 2010]; 5-fluoro-2-(pyridin-2-yl)-1H-benzimidazole [Altmeyer 2010]; 5-methyl-2-(pyridin-2-yl)-1H-benzimidazole [Altmeyer 2010]; 5-tert-butyl-2-(1,3-thiazol-4-yl)-1H-benzimidazole [Altmeyer 2010]; 5-tert-butyl-2-(pyridin-2-yl)-1H-benzimidazole [Altmeyer 2010]; 6-(1H-benzimidazol-2-yl)pyridin-2(1H)-one [Altmeyer 2010]; 8-hydroxy quinoline [Altmeyer 2010]; N-(1,3-thiazol-2-yl)-1H-benzimidazol-2-amine [Altmeyer 2010]; N-(1,3-thiazol-2-yl)pyridine-2-carboxamide [Altmeyer 2010]; N-(quinolin-8-yl)benzenesulfonamide [Altmeyer 2010]; quinolin-8-yl 4-methylbenzenesulfonate [Altmeyer 2010]; N-2-[(3,5-difluorophenyl)acetyl]-N-[(3S,7R)-1-methyl-2-oxo-7-phenyl-2,3,4,7-tetrahydro-1H-azepin-3-yl]-L-alaninamide [Rose 2015]
IC50 in Staphylococcus aureus: 0.0000437-0.0003 mM for MCB2813 (IC50: 43.7 nM in presence of Co2+, 300 nM in presence of Zn2+) [Oefner 2003]; 0.000599-0.001455 mM for MCB2379 (IC50: 599 nM in presence of Co2+, 1455 nM in presence of Zn2+) [Oefner 2003]; 0.0023 mM for 2-(1,3-thiazol-4-yl)-1H-benzimidazol-5-amine (pH not specified in the publication, temperature not specified in the publication) [Altmeyer 2010]; 0.0044 mM for 2-(1H-benzimidazol-2-yl)pyridin-3-ol (pH not specified in the publication, temperature not specified in the publication) [Altmeyer 2010]; 0.0049 mM for 2-(pyridin-2-yl)-1H-benzimidazol-5-amine (pH not specified in the publication, temperature not specified in the publication) [Altmeyer 2010]; 0.016 mM for quinolin-8-yl 4-methylbenzenesulfonate (pH not specified in the publication, temperature not specified in the publication) [Altmeyer 2010]; 0.0179 mM for 5,6-dimethyl-2-(pyridin-2-yl)-1H-benzimidazole (pH not specified in the publication, temperature not specified in the publication) [Altmeyer 2010]; 0.0183 mM for 8-hydroxy quinoline (pH not specified in the publication, temperature not specified in the publication) [Altmeyer 2010]; 0.0188 mM for 2-(pyridin-2-yl)-1H-imidazo[4,5-b]pyridine (pH not specified in the publication, temperature not specified in the publication) [Altmeyer 2010]; 0.0194 mM for 5-methyl-2-(pyridin-2-yl)-1H-benzimidazole (pH not specified in the publication, temperature not specified in the publication) [Altmeyer 2010]; 0.0199 mM for 2-(pyridin-2-yl)-1H-benzimidazole (pH not specified in the publication, temperature not specified in the publication) [Altmeyer 2010]; 0.0212 mM for N-(1,3-thiazol-2-yl)pyridine-2-carboxamide (pH not specified in the publication, temperature not specified in the publication) [Altmeyer 2010]; 0.022 mM for 2-(pyridin-2-yl)-1H-imidazo[4,5-b]pyrazine (pH not specified in the publication, temperature not specified in the publication) [Altmeyer 2010]; 0.0224 mM for N-(1,3-thiazol-2-yl)-1H-benzimidazol-2-amine (pH not specified in the publication, temperature not specified in the publication) [Altmeyer 2010]; 0.0228 mM for 2-(pyridin-2-yl)-1H-imidazo[4,5-c]pyridine (pH not specified in the publication, temperature not specified in the publication) [Altmeyer 2010]; 0.0229 mM for N-(quinolin-8-yl)benzenesulfonamide (pH not specified in the publication, temperature not specified in the publication) [Altmeyer 2010]; 0.0292 mM for 6-(1H-benzimidazol-2-yl)pyridin-2(1H)-one (pH not specified in the publication, temperature not specified in the publication) [Altmeyer 2010]
IC50 in Staphylococcus aureus: 0.033 mM for 2-(pyridin-2-yl)-1H-benzimidazole-5-carbonitrile (pH not specified in the publication, temperature not specified in the publication) [Altmeyer 2010]; 0.0359 mM for 1-(1H-benzimidazol-2-yl)thiourea (pH not specified in the publication, temperature not specified in the publication) [Altmeyer 2010]; 0.0389 mM for 5-tert-butyl-2-(pyridin-2-yl)-1H-benzimidazole (pH not specified in the publication, temperature not specified in the publication) [Altmeyer 2010]; 0.0401 mM for 5-fluoro-2-(pyridin-2-yl)-1H-benzimidazole (pH not specified in the publication, temperature not specified in the publication) [Altmeyer 2010]; 0.0417 mM for 5-tert-butyl-2-(1,3-thiazol-4-yl)-1H-benzimidazole (pH not specified in the publication, temperature not specified in the publication) [Altmeyer 2010]; 0.0455 mM for 2-(1,3-thiazol-4-yl)-1H-imidazo[4,5-c]pyridine (pH not specified in the publication, temperature not specified in the publication) [Altmeyer 2010]; 0.2 mM for N-2-[(3,5-difluorophenyl)acetyl]-N-[(3S,7R)-1-methyl-2-oxo-7-phenyl-2,3,4,7-tetrahydro-1H-azepin-3-yl]-L-alaninamide (value above 0.2 mM, pH not specified in the publication, temperature not specified in the publication) [Rose 2015]
KM in Staphylococcus aureus: 0.75 mM for Met-Pro-4-nitroanilide (pH 7.5, in presence of Mn2+) [Oefner 2003]; 1.41 mM for Met-Pro-4-nitroanilide (pH 7.5, in presence of Co2+) [Oefner 2003]; 3.26 mM for Met-Pro-4-nitroanilide (pH 7.5, in presence of Zn2+) [Oefner 2003]
kcat in Staphylococcus aureus: 1.75 s-1 for Met-Pro-4-nitroanilide (pH 7.5, in presence of Mn2+) [Oefner 2003]; 2.67 s-1 for Met-Pro-4-nitroanilide (pH 7.5, in presence of Zn2+) [Oefner 2003]; 11.9 s-1 for Met-Pro-4-nitroanilide (pH 7.5, in presence of Co2+) [Oefner 2003]
Molecular weight in Staphylococcus aureus: 27000 Da (gel filtration) [Oefner 2003]
Crystal structure in Staphylococcus aureus: crystal structure of MetAP-1 as an apoenzyme and its complexes with various 1,2,4-triazole-based derivatives at high-resolution. Form 1 crystals are grown in the presence of 0.1 mM NiCl2 with 25% PEG 3350, 100 mM bis-Tris, pH 6.5, 200 mM LiSO4. Form 2 crystals are grown in the absence of metal ions using 25% PEG, 100 mM bis-Tris, pH 5.5, 200 mM ammonium acetate as precipitating agent [Oefner 2003]; in complex with inhibitors 2-amino-4-(methylthio)-1-(1,3-thiazol-2-yl)butan-1-one, 2-amino-4-(methylthio)-1-pyridin-2-ylbutan-1-one, and 3-amino-1-(cyclopropylamino)heptan-2 [Douangamath 2004]; molecular docking of inhibitor N-2-[(3,5-difluorophenyl)acetyl]-N-[(3S,7R)-1-methyl-2-oxo-7-phenyl-2,3,4,7-tetrahydro-1H-azepin-3-yl]-L-alaninamide and comparison with docking in Escherichia coli structure [Rose 2015]

References:
[Oefner 2003] Oefner, C.; Douangamath, A.; D'Arcy, A.; Hafeli, S.; Mareque, D.; MacSweeney, A.; Padilla, J.; Pierau, S.; Schulz, H.; Thormann, M.; Wadman, S.; Dale, G.E. The 1.15.ANG. crystal structure of the Staphylococcus aureus methionyl-aminopeptidase and complexes with triazole based inhibitors (2003), J. Mol. Biol., 332, 13-21.
[Douangamath 2004] Douangamath, A.; Dale, G.E.; D'Arcy, A.; Almstetter, M.; Eckl, R.; Frutos-Hoener, A.; Henkel, B.; Illgen, K.; Nerdinger, S.; Schulz, H.; MacSweeney, A.; Thormann, M.; Treml, A.; Pierau, S.; Wadman, S.; Oefner, C. Crystal structures of Staphylococcus aureus methionine aminopeptidase complexed with keto heterocycle and aminoketone inhibitors reveal the formation of a tetrahedral intermediate (2004), J. Med. Chem., 47, 1325-1328.
[Kass 2007] Kass, D.; Bridges, R.S.; Borczuk, A.; Greenberg, S. Methionine aminopeptidase-2 as a selective target of myofibroblasts in pulmonary fibrosis (2007), Am. J. Respir. Cell Mol. Biol., 37, 193-201.
[Bainbridge 2007] Bainbridge, J.; Madden, L.; Essex, D.; Binks, M.; Malhotra, R.; Paleolog, E.M. Methionine aminopeptidase-2 blockade reduces chronic collagen-induced arthritis: potential role for angiogenesis inhibition (2007), Arthritis Res. Ther., 9, R127.
[Wang 2007] Wang, G.T.; Mantei, R.A.; Kawai, M.; Tedrow, J.S.; Barnes, D.M.; Wang, J.; Zhang, Q.; Lou, P.; Garcia, L.A.; Bouska, J.; Yates, M.; Park, C.; Judge, R.A.; Lesniewski, R.; Sheppard, G.S.; Bell, R.L. Lead optimization of methionine aminopeptidase-2 (MetAP2) inhibitors containing sulfonamides of 5,6-disubstituted anthranilic acids (2007), Bioorg. Med. Chem. Lett., 17, 2817-2822.
[Hannig 2006] Hannig, G.; Lazarus, D.D.; Bernier, S.G.; Karp, R.M.; Lorusso, J.; Qiu, D.; Labenski, M.T.; Wakefield, J.D.; Thompson, C.D.; Westlin, W.F. Inhibition of melanoma tumor growth by a pharmacological inhibitor of MetAP-2, PPI-2458 (2006), Int. J. Oncol., 28, 955-963.
[Yeh 2006] Yeh, J.R.; Ju, R.; Brdlik, C.M.; Zhang, W.; Zhang, Y.; Matyskiela, M.E.; Shotwell, J.D.; Crews, C.M. Targeted gene disruption of methionine aminopeptidase 2 results in an embryonic gastrulation defect and endothelial cell growth arrest (2006), Proc. Natl. Acad. Sci. USA, 103, 10379-10384.
[Wang 2008a] Wang, J.; Tucker, L.A.; Stavropoulos, J.; Zhang, Q.; Wang, Y.C.; Bukofzer, G.; Niquette, A.; Meulbroek, J.A.; Barnes, D.M.; Shen, J.; Bouska, J.; Donawho, C.; Sheppard, G.S.; Bell, R.L. Correlation of tumor growth suppression and methionine aminopetidase-2 activity blockade using an orally active inhibitor (2008), Proc. Natl. Acad. Sci. USA, 105, 1838-1843.
[Priest 2009] Priest, R.C.; Spaull, J.; Buckton, J.; Grimley, R.L.; Sims, M.; Binks, M.; Malhotra, R. Immunomodulatory activity of a methionine aminopeptidase-2 inhibitor on B cell differentiation (2009), Clin. Exp. Immunol., 155, 514-522.
[Warder 2008] Warder, S.E.; Tucker, L.A.; McLoughlin, S.M.; Strelitzer, T.J.; Meuth, J.L.; Zhang, Q.; Sheppard, G.S.; Richardson, P.L.; Lesniewski, R.; Davidsen, S.K.; Bell, R.L.; Rogers, J.C.; Wang, J. Discovery, identification, and characterization of candidate pharmacodynamic markers of methionine aminopeptidase-2 inhibition (2008), J. Proteome Res., 7, 4807-4820.
[Altmeyer 2010] Altmeyer, M.A.; Marschner, A.; Schiffmann, R.; Klein, C.D. Subtype-selectivity of metal-dependent methionine aminopeptidase inhibitors (2010), Bioorg. Med. Chem. Lett., 20, 4038-4044.
[Yuan 2011] Yuan, H.; Chai, S.C.; Lam, C.K.; Howard Xu, H.; Ye, Q.Z. Two methionine aminopeptidases from Acinetobacter baumannii are functional enzymes (2011), Bioorg. Med. Chem. Lett., 21, 3395-3398.
[Rose 2015] Rose, J.A.; Lahiri, S.D.; McKinney, D.C.; Albert, R.; Morningstar, M.L.; Shapiro, A.B.; Fisher, S.L.; Fleming, P.R. Novel broad-spectrum inhibitors of bacterial methionine aminopeptidase (2015), Bioorg. Med. Chem. Lett., 25, 3301-3306 .